Pathway figure: NET-mediated interactions with parenchymal organs during IRI
Paper: Neutrophils and neutrophil extracellular traps in ischaemia–reperfusion injury: pathophysiological roles and therapeutic potential. Yiqiong Zhang, et al. Burns Trauma. 2026;14(NA). PMC13267904, F5
Possible Homo sapiens genes, matched automatically to the figure's text: CGAS, ICAM1, MPO, TLR9, NLRP3

Caption: NET-mediated interactions with parenchymal organs during IRI. (a) Lung: During IRI, NETs promote the secretion of pro-inflammatory cytokines and chemokines (such as TNF-α and IL-6) through the cGAS–STING pathway, as well as the nuclear translocation of IRF3 and NF-κB, thereby mediating lung ischaemia–reperfusion injury. (b) Liver: In the liver, NETs interact with Kupffer cells via ICAM-1 and chemokines such as CXCL1/CXCL2, promoting neutrophil recruitment. NET-derived proteases and ROS cause hepatocellular damage. Molecules such as Stabilin-1 and IL-17 further modulate the inflammatory microenvironment. (c) Kidney: Renal tubular epithelial cells respond to IRI by interacting with NETs, triggering the expression of IL-17 and MHC class II molecules. These responses facilitate T-cell activation and contribute to sustained renal inflammation and tubular injury. (d) Brain: NETs promote neuroinflammation by interacting with Mac-1 and RAGE receptors on neural and immune cells. DAMP-mediated neutrophil activation results in excessive ROS production and NET release, further amplifying neuronal damage. (e) Heart: In the myocardium, NETs activate neutrophils via the TLR9 signalling pathway, leading to the release of TNF-α and ROS. These inflammatory mediators exacerbate myocardial damage and dysfunction following reperfusion. (f) Other organs: In various organs affected by IRI, recruited neutrophils lead to excessive production of ROS and release of NETs through activation of TLR9 and NLRP3, ultimately resulting in tissue damage. NETs neutrophil extracellular traps, IRI ischaemia–reperfusion injury; MPO myeloperoxidase, NLRP3 nucleotide-binding domain, leucine-rich repeat containing family, pyrin domain-containing 3, IL-17 interleukin-17, TLR9 toll-like receptor 9, DAMPs damage-associated molecular patterns, ROS reactive oxygen species, TNF-α tumour necrosis factor-alpha, NF-κB nuclear factor kappa-light-chain-enhancer of activated B cells, PI3K phosphatidylinositositol-4,5-bisphosphate 3-kinase, AKT protein kinase B, CXCL1/CXCL2 C-X-C motif chemokine ligand 1/2, RAGE receptor for advanced glycation end-products, ICAM-1 intercellular adhesion molecule-1, IRF3 interferon regulatory factor 3
